Pyroptotic signaling pathways and HMGB1 release
Involvement of the pyroptosis–HMGB1 axis in systemic diseases. Ting Wang, et al. Front Cell Dev Biol. 2026 Jun 01;14(NA). PMC13265476, F1

Overview of pyroptotic signaling pathways and HMGB1 release. Pyroptosis is executed through canonical inflammasome-dependent pathways and multiple inflammasome-independent or alternative routes that converge on gasdermin activation and plasma membrane permeabilization. Canonical pyroptosis is initiated by pattern recognition receptor–driven inflammasome assembly, leading to caspase-1 activation, gasdermin D (GSDMD) cleavage, cytokine maturation, and NINJ1-dependent membrane rupture with HMGB1 release. Non-canonical pyroptosis is triggered by cytosolic lipopolysaccharide (LPS) sensing via caspase-4/5/11, facilitated by HMGB1–LPS complexes and receptor for advanced glycation end products (RAGE)–mediated endocytosis. Alternative execution pathways include caspase-3–gasdermin E (GSDME) activation during chemotherapy and granzyme-mediated cleavage of gasdermins by cytotoxic lymphocytes. Depending on pore density and cellular context, gasdermin activation results in sublytic or lytic membrane damage, thereby shaping the magnitude of cytokine and damage-associated molecular pattern (DAMP) release, including HMGB1

Possible Homo sapiens genes, matched automatically to the figure's text: HMGB1, TLR4, NLRP3, AIM2, NLRC4, GSDME, GSDMB, GSDMD, NINJ1
